Pathway: urea degradation
Organism: Trichodesmium erythraeum (strain IMS101)

Class: Nitrogen metabolism

Sub-pathway: CO(2) and NH(3) from urea (urease route)
Step 1 of 1: Urease subunit gamma, gene ureA (Tery_0746), UniProt Q117Z9, EC 3.5.1.5
  urea + 2 H2O + H(+) = hydrogencarbonate + 2 NH4(+) [RHEA:20557]
  Location: Cytoplasm
  Evidence for the pathway: by sequence model
Step 1 of 1: Urease subunit beta, gene ureB (Tery_0747), UniProt Q117Z8, EC 3.5.1.5
  urea + 2 H2O + H(+) = hydrogencarbonate + 2 NH4(+) [RHEA:20557]
  Location: Cytoplasm
  Evidence for the pathway: by sequence model
Step 1 of 1: Urease subunit alpha, gene ureC (Tery_0752), UniProt Q117Z3, EC 3.5.1.5
  urea + 2 H2O + H(+) = hydrogencarbonate + 2 NH4(+) [RHEA:20557]
  Cofactors: Ni cation
  Location: Cytoplasm
  Evidence for the pathway: by sequence model
